A compound

## Properties
* Formula: C27H34O3
* Exact mass: 406.2508
* Mol weight: 406.56

This compound is Nandrolone phenpropionate.
KEGG compound C08155
Also called: Nandrolone phenylpropionate

## Comment
* Same as: D00956

## Cross-references
* CAS: 62-90-8
* PubChem: 10355
* NIKKAJI: J8.621E
